MNXR199927: reaction in the MetaNetX namespace

Reaction: 1,5-anhydro-D-erythro-hex-1-en-3-ulose + H2O = 3-dehydro-D-glucose
Mass and charge balanced.
Compounds:
- 1,5-anhydro-D-erythro-hex-1-en-3-ulose (MNXM1379459; chebi:195275), C6H8O5, charge 0, SMILES O=C1C(O)=CO[C@H](CO)[C@H]1O
- H2O (WATER; mnx:WATER), H2O, charge 0, SMILES [H]O[H]
- 3-dehydro-D-glucose (MNXM36393; chebi:55402), C6H10O6, charge 0, SMILES O=C1[C@@H](O)C(O)O[C@H](CO)[C@H]1O

The same reaction in each source database:
- MetaCyc RXN-23267: 1,5-anhydro-D-erythro-hex-1-en-3-ulose + H2O => 3-dehydro-D-glucopyranose
